Organism: Bos taurus (Bovine)

Sub-pathway: alpha-D-glucosamine 6-phosphate from D-fructose 6-phosphate
Step 1 of 1: Glutamine--fructose-6-phosphate aminotransferase [isomerizing] 2, gene GFPT2, UniProt Q08DQ2, EC 2.6.1.16
  D-fructose 6-phosphate + L-glutamine = D-glucosamine 6-phosphate + L-glutamate [RHEA:13237]
  Function: Controls the flux of glucose into the hexosamine pathway. Most likely involved in regulating the availability of precursors for N- and O-linked glycosylation of proteins (By similarity).
  Evidence for the pathway: by similarity
Step 1 of 1: Glucosamine-6-phosphate deaminase 1, gene GNPDA1, UniProt A4FV08, EC 3.5.99.6
  alpha-D-glucosamine 6-phosphate + H2O <=> beta-D-fructose 6-phosphate + NH4(+) [RHEA:12172] PMID:9774701
  Regulation: Allosterically activated by N-acetylglucosamine-6-phosphate (GlcNAc6P).
  Location: Cytoplasm
  Evidence for the pathway: by similarity
Step 1 of 1: Glucosamine-6-phosphate deaminase 2, gene GNPDA2, UniProt Q17QL1, EC 3.5.99.6
  alpha-D-glucosamine 6-phosphate + H2O <=> beta-D-fructose 6-phosphate + NH4(+) [RHEA:12172]
  Regulation: Allosterically activated by N-acetylglucosamine-6-phosphate (GlcNAc6P).
  Location: Cytoplasm
  Evidence for the pathway: by similarity

Pathway: UDP-N-acetyl-alpha-D-glucosamine biosynthesis (nucleotide-sugar biosynthesis) in Bos taurus (Bovine).
